5'-Orotidylic acid + Pyrophosphate = Orotic acid + D-5-Phospho-ribosyl 1-diphosphate ( Pentose phosphate cycle )

Organism: Homo sapiens
Source: INOH (Pathway Commons 12) MI0030391

Steps:

Reaction 1: Transference
5'-Orotidylic acid + Pyrophosphate <=> Orotic acid + D-5-Phospho-ribosyl 1-diphosphate
Takes place in: cell
Catalyst: UMPS
Where:
  5'-Orotidylic acid = orotidine 5'-phosphate
  D-5-Phospho-ribosyl 1-diphosphate = 5-O-phosphono-alpha-D-ribofuranosyl diphosphate
Follows, from another pathway: ATP + D-Ribose 5-phosphate = AMP + D-5-Phospho-ribosyl 1-diphosphate ( Pentose phosphate cycle )

Genes (1): UMPS